Reaction: L-glycine + Lipoylprotein = CO2 + S Aminomethyldihydrolipoylprotein
Not balanced or not checked.
Compounds:
- L-glycine (MNXM12053; seedM:cpd16187)
- Lipoylprotein (MNXM741253; seedM:cpd12005), C8H14NOS2*, charge 0, SMILES [*]NC(=O)CCCCC1CCSS1
- CO2 (MNXM13; chebi:16526), CO2, charge 0, SMILES O=C=O
- S Aminomethyldihydrolipoylprotein (MNXM740461; biggM:alpro), C9H19N2OS2*, charge 0, SMILES [*]NC(=O)CCCCC(S)CCSCN

The same reaction in each source database:
- ModelSEED: Lipoylprotein + L-glycine = CO2 + S-Aminomethyldihydrolipoylprotein

Names: rbs_400

Source identifiers: ModelSEED rxn11123
MetaNetX MNXR136497
